# PdxW - Alcaligenaceae

Organism: Alcaligenaceae
Source: RegPrecise 3
Regulator type: Transcription factor
Genomes: Bordetella bronchiseptica RB50 (1 genes); Bordetella petrii DSM 12804 (1 genes); Bordetella avium 197N (1 genes)
Most common sites: CATGGCTCTAT-(13)-CGTGGCACTTT-(2)-ATCATGCCACG, CATGGCACCAC-(13)-TCTGGTGCTTT-(2)-AGCATGCCACG, CGTGGCACCTA-(13)-TATGGTGCTTT-(2)-ATAATGCCACG

Regulated gene orthologs, most conserved first:
- PF00583 (GCN5-related N-acetyltransferase (GNAT) domain): 3 of 3 genomes (BB2429, Bpet2920, BAV1624)

Biological process: Pyridoxine/pyridoxal homeostasis
Effector: Pyridoxal-5-phosphate
Regulator family: GntR/MocR
